Relationship between Sirt3 and autophagy in ovarian cancer
Potential relationship between Sirt3 and autophagy in ovarian cancer. Yuchuan Shi, et al. Oncol Lett. 2020 Nov;20(5):162. PMC7471650, Figure 2

Relationship between Sirt3 and autophagy in ovarian cancer. Metformin-induced overexpression of Sirt3 activates AMPK, which in turn increases the expression of LC3. This results in the elevation in the expression of proteins associated with cell migration, such as MTA1. S1 is a novel pan Bcl-2 inhibitor that has been documented to activate autophagy by interrupting the interaction between Bcl-2 and Beclin1. Sirt3 is involved in the regulation of autophagy via the GTSP1/JNK/autophagy pathway. S1 can promote the expression of JNK3. Knocking down Sirt3 expression can alleviate S1-induced apoptosis. MTA1, metastasis-associated protein; GTSP, glutathione S-transferase P; LC3, microtubule-associated proteins 1A/1B light chain 3B; Sirt3, sirtuin; AMPK, 5′AMP-activated protein kinase.

Candidate Homo sapiens genes, from OCR of the figure and alias matching: BCL2, SIRT3, MAP1LC3A, MAPK8, MAPK9, MAPK10, MTA1, PRKAG2, PRKAA1, PRKAA2, PRKAB1, PRKAB2, PRKAG1, PRKAG3
